Reaction: 2-Chloro-cis,cis-muconate <-> Chloromuconolactone (SABIO-RK)

Acinetobacter calcoaceticus: muconate cycloisomerase (EC 5.5.1.1).
  - 2-Chloro-cis,cis-muconate => Chloromuconolactone; pH 7.5, 25 °C; kcat/Km(2-Chloro-cis,cis-muconate) 1000 M^-1 s^-1, Km(2-Chloro-cis,cis-muconate) 0.00029 ± 9e-05 M, kcat 0.2833 ± 0.06667 s^-1
Pseudomonas putida: muconate cycloisomerase (EC 5.5.1.1).
  - 2-Chloro-cis,cis-muconate => Chloromuconolactone; recombinant; pH 7.5, 25 °C; Km(2-Chloro-cis,cis-muconate) 5.9e-05 ± 5e-06 M, kcat 0.8167 ± 0.03333 s^-1, kcat/Km(2-Chloro-cis,cis-muconate) 1.383e+04 M^-1 s^-1